A0A0R4J190
Organism: Mus musculus

Receptors in cell-cell communication lists:
1. Cav1 (Caveolin-1): listed by OmniPath ligrecextra; PMID 11866528